Hnf4a (MGI:MGI:109128)
GO-CAM causal activity model. Organism: Mus musculus.

Annotated activities:
- Hnf4a has DNA binding [direct assay: PMID 15581617]
- Hnf4a has DNA-binding transcription activator activity, RNA polymerase II-specific; input Pla2g12b [direct assay: PMID 27471003]
- Hnf4a has DNA-binding transcription factor activity [direct assay: PMID 16498401]
- Hnf4a has DNA-binding transcription factor activity, RNA polymerase II-specific; input Apob; occurs in intestine [direct assay: PMID 10859308]
- Hnf4a has RNA polymerase II cis-regulatory region sequence-specific DNA binding [direct assay: PMID 22589549]
- Hnf4a has chromatin binding; input Pck1 [direct assay: PMID 22780989]
- Hnf4a acts causally upstream of or within positive regulation of DNA-templated transcription (input Pla2g12b) [direct assay: PMID 27471003]
- Hnf4a acts causally upstream of or within positive regulation of transcription by RNA polymerase II (input Nr1i3) [direct assay, mutant phenotype: PMID 16537911, PMID 17636037]
- Hnf4a acts causally upstream of or within positive regulation of transcription by RNA polymerase II (input Nr1h4) [direct assay: PMID 17636037]
- Hnf4a acts causally upstream of or within regulation of transcription by RNA polymerase II [mutant phenotype: PMID 22589549]
- Hnf4a acts causally upstream of or within positive regulation of DNA-templated transcription [direct assay: PMID 9408084]
- Hnf4a acts causally upstream of or within positive regulation of transcription by RNA polymerase II (input Apob) [direct assay: PMID 10859308]
- Hnf4a acts causally upstream of or within signal transduction involved in regulation of gene expression [direct assay: PMID 18462699]
- Hnf4a acts causally upstream of or within positive regulation of transcription by RNA polymerase II (input Nr1i2) [direct assay: PMID 17636037]
- Hnf4a acts causally upstream of or within lipid metabolic process [mutant phenotype: PMID 16498401]
- Hnf4a acts causally upstream of or within positive regulation of transcription by RNA polymerase II [genetic interaction: PMID 17636037]
- Hnf4a acts causally upstream of or within positive regulation of transcription by RNA polymerase II (input Cyp7a1) [genetic interaction: PMID 17636037]
- Hnf4a acts causally upstream of or within regulation of DNA-templated transcription [mutant phenotype: PMID 9053305]
- Hnf4a acts causally upstream of or within sex differentiation [mutant phenotype: PMID 17412818]
- Hnf4a acts causally upstream of or within regulation of gastrulation [mutant phenotype: PMID 7958910]
- Hnf4a acts causally upstream of or within positive regulation of transcription by RNA polymerase II (input Esr1) [direct assay: PMID 17636037]
- Hnf4a has protein binding; input Srebf1 [physical interaction: PMID 17636037]
- Hnf4a has sequence-specific DNA binding; occurs in liver [direct assay: PMID 8306889]
Other statements:
- Hnf4a (located in chromatin) [curator inference: PMID 27471003]
- Hnf4a (located in nucleus (part of endodermal cell; part of hepatic primordium)) [direct assay: PMID 15767668]
- Hnf4a (located in nucleus (part of hepatocyte; part of liver)) [direct assay: PMID 16537911]
- Hnf4a (located in nucleus (part of liver)) [direct assay: PMID 8306889]
- Hnf4a (located in nucleus) [direct assay: PMID 17021047]